Regulon: FabR regulon
Organism: Shewanella putrefaciens CN-32
Source: RegPrecise 3
Regulator type: Transcription factor
Regulation mode: repressor
Size: 8 genes in 7 operons
Method: comparative genomics reconstruction; positions are relative to the first gene's start codon
Biological process: Fatty acid biosynthesis
Effector: Unsaturated acyl-ACP; Unsaturated acyl-CoA
Regulator family: TetR
Regulator locus tag: Sputcn32_3541
Regulog: FabR - Shewanellaceae

Regulated operons:
- OLE1. Site: AGCTTACAGATGTACGCT at -43 (score 6.2). Genes: OLE1 (Sputcn32_3542): Fatty acid desaturase (EC 1.14.19.1).
- lcfE. Site: GCGGTACACTTGTAAGCT at -35 (score 4.8). Genes: lcfE (Sputcn32_0061): Long-chain-fatty-acid--CoA ligase (EC 6.2.1.3).
- fadL. Site: AGCGTACACTTGTACGCT at -303 (score 6.4). Genes: fadL (Sputcn32_2470): Long-chain fatty acid transport protein.
- plsC-rraB. Site: GGCTTACAGATGTAAACA at -38 (score 4.6). Genes: plsC (Sputcn32_3308): 1-acyl-sn-glycerol-3-phosphate acyltransferase (EC 2.3.1.51); rraB (Sputcn32_3307): Ribonuclease E inhibitor RraB.
- fabR. Site: AGCGTACATCTGTAAGCT at -119 (score 6.2). Genes: fabR (Sputcn32_3541): Unsaturated fatty acid biosythesis repressor FabR, TetR family.
- fabA. Site: AGCTTACACGTGTTCGCT at -54 (score 6.3). Genes: fabA (Sputcn32_1637): 3-hydroxydecanoyl-[acyl-carrier-protein] dehydratase (EC 4.2.1.60).
- hylII. Site: AGCTTACAAGTGTACGCT at -85 (score 6.3). Genes: hylII (Sputcn32_1920): COG1272: Predicted membrane protein hemolysin III homolog.
